MNXR169570: reaction in the MetaNetX namespace

Reaction: AH2 + (9Z,12Z)-octadecadienoate + O2 = 9-hydroxy-(10E,12Z)-octadecadienoate + A + H2O
Not balanced or not checked.
Compounds:
- AH2 (MNXM1105763; chebi:17499), H4*, charge 0, SMILES [H][*]([H])([H])[H]
- (9Z,12Z)-octadecadienoate (MNXM1108069; chebi:30245), C18H31O2, charge -1, SMILES CCCCC/C=C\C/C=C\CCCCCCCC(=O)[O-]
- O2 (MNXM735438; chebi:15379), O2, charge 0, SMILES O=O
- 9-hydroxy-(10E,12Z)-octadecadienoate (MNXM1364489; chebi:133820), C18H31O3, charge -1, SMILES CCCCC/C=C\C=C\C(O)CCCCCCCC(=O)[O-]
- A (MNXM35; chebi:13193), H4*, charge 0, SMILES [H][*]([H])([H])[H]
- H2O (WATER; mnx:WATER), H2O, charge 0, SMILES [H]O[H]

The same reaction in each source database:
- Rhea 50864: (9Z,12Z)-octadecadienoate + AH2 + O2 = 9-hydroxy-(10E,12Z)-octadecadienoate + A + H2O
